Pathway: L-histidine biosynthesis
Organism: Anaeromyxobacter sp. (strain Fw109-5)

Class: Amino-acid biosynthesis

Sub-pathway: L-histidine from 5-phospho-alpha-D-ribose 1-diphosphate
Step 1 of 9: ATP phosphoribosyltransferase, gene hisG (Anae109_4216), UniProt A7HI48, EC 2.4.2.17
  1-(5-phospho-beta-D-ribosyl)-ATP + diphosphate = 5-phospho-alpha-D-ribose 1-diphosphate + ATP [RHEA:18473]
  Location: Cytoplasm
  Function: Catalyzes the condensation of ATP and 5-phosphoribose 1-diphosphate to form N'-(5'-phosphoribosyl)-ATP (PR-ATP). Has a crucial role in the pathway because the rate of histidine biosynthesis seems to be controlled primarily by regulation of HisG enzymatic activity.
  Evidence for the pathway: by sequence model
Step 1 of 9: ATP phosphoribosyltransferase regulatory subunit, gene hisZ (Anae109_2505), UniProt A7HDB0
  Location: Cytoplasm
  Function: Required for the first step of histidine biosynthesis. May allow the feedback regulation of ATP phosphoribosyltransferase activity by histidine.
  Evidence for the pathway: by sequence model
Step 4 of 9: 1-(5-phosphoribosyl)-5-[(5-phosphoribosylamino)methylideneamino] imidazole-4-carboxamide isomerase, gene hisA (Anae109_0756), UniProt A7H8C3, EC 5.3.1.16
  1-(5-phospho-beta-D-ribosyl)-5-[(5-phospho-beta-D-ribosylamino)methylideneamino]imidazole-4-carboxamide = 5-[(5-phospho-1-deoxy-D-ribulos-1-ylimino)methylamino]-1-(5-phospho-beta-D-ribosyl)imidazole-4-carboxamide [RHEA:15469]
  Location: Cytoplasm
  Evidence for the pathway: by sequence model
Step 6 of 9: Imidazoleglycerol-phosphate dehydratase, gene hisB (Anae109_0754), UniProt A7H8C1, EC 4.2.1.19
  D-erythro-1-(imidazol-4-yl)glycerol 3-phosphate = 3-(imidazol-4-yl)-2-oxopropyl phosphate + H2O [RHEA:11040]
  Location: Cytoplasm
  Evidence for the pathway: by sequence model
Step 7 of 9: Histidinol-phosphate aminotransferase, gene hisC (Anae109_2310), UniProt A7HCR6, EC 2.6.1.9
  L-histidinol phosphate + 2-oxoglutarate = 3-(imidazol-4-yl)-2-oxopropyl phosphate + L-glutamate [RHEA:23744]
  Cofactors: pyridoxal 5'-phosphate
  Evidence for the pathway: by sequence model
